Type: protein
Organism: Homo sapiens

Targets:
[this protein] up-regulates the activity of S (Spike glycoprotein, Severe acute respiratory syndrome coronavirus 2) by cleavage. PMID 32142651
[this protein] up-regulates the activity of S (Spike glycoprotein, Severe acute respiratory syndrome-related coronavirus) by cleavage. PMID 32142651
[this protein] increases the expression of HGF by transcriptional regulation. PMID 25122198

Regulator: TMPRSS2
Identifier: O15393
Protein name: Transmembrane protease serine 2